FOXL2 (forkhead box L2)
Homo sapiens, OmniPath curated transcription factor targets

Targets, with the resources that list them (5):
- CCND2 (cyclin D2): CollecTRI, DoRothEA, ExTRI, GEREDB, SIGNOR, TRRUST; PMID 19917504, 21862621, 22847492
- CYP11A1 (cytochrome P450 family 11 subfamily A member 1): CollecTRI, DoRothEA, ExTRI, GEREDB, NTNU.Curated, SIGNOR, TRRUST; PMID 19917504, 21862621, 22847492
- CYP19A1 (cytochrome P450 family 19 subfamily A member 1): CollecTRI, DoRothEA, ExTRI, GEREDB, NTNU.Curated, SIGNOR, TFe, TRRUST; PMID 15517586, 16720712, 17192407, 18805419, 19917504, 20650879, 21271216, 21862621 and 2 more
- SIRT1 (sirtuin 1): CollecTRI, DoRothEA, SIGNOR, TFe, TRRUST; PMID 19010791
- STAR (steroidogenic acute regulatory protein): CollecTRI, DoRothEA, ExTRI, GEREDB, SIGNOR, TRRUST; PMID 15059956, 19744555, 20407010, 20650879, 21862621, 22847492
